rapsn (ZFIN:ZDB-GENE-030313-1)
Organism: Danio rerio
Type: Gene Ontology causal activity model

Annotated activities:
- rapsn acts causally upstream of or within chemical synaptic transmission [mutant phenotype: PMID 27798141]
- rapsn acts causally upstream of or within synapse assembly [mutant phenotype: PMID 22623681]